# Dihydrocubebin
KEGG compound C10558

[Properties]
Formula: C20H22O6
Exact mass: 358.1416
Mol weight: 358.38

[Classification]
Phytochemical compounds > Phenylpropanoids > Lignans > Lignans

[Cross-references]
CAS: 24563-03-9
PubChem: 12741
ChEBI: 543841
KNApSAcK: C00002599 C00039028
J-GLOBAL: J17.476I
